Histamine
Cavia porcellus, Comparative Toxicogenomics Database, MeSH D006632

Interactions in context:
- Histamine binds to and results in increased activity of HRH3 protein (PMID 12706455)
- NOS2 protein affects the susceptibility to Histamine (PMID 16442819)

Effects on cell and tissue processes:
- Histamine results in increased positive regulation of smooth muscle contraction, in Bronchi (PMID 27084847)
- Imiquimod inhibits the reaction [Histamine results in increased positive regulation of smooth muscle contraction], in Bronchi (PMID 27084847)
- [Ovalbumin results in increased susceptibility to Histamine] which results in increased smooth muscle contraction, in Trachea, Muscle, Smooth (PMID 7257821)
